TFPI2 suppresses the interaction of TGFB2 pathway regulators to promote endothelial–mesenchymal transition in diabetic nephropathy
TFPI2 suppresses the interaction of TGF-β2 pathway regulators to promote endothelial–mesenchymal transition in diabetic nephropathy. Guoying Guan, et al. J Biol Chem. 2022 Mar;298(3):101725. PMC8914548, F11

The potential mechanism underlying TFPI2-mediated EndMT and fibrosis in DN: involvement of TGF-β/Smad signaling. TFPI2, as a downstream target gene of TGF-β/Smad signal, is induced upon TGF-β2 stimulation. In the presence of TGF-β2, TFPI2 interacts with SMURF2 and inhibits SMURF2/SMAD7 interaction, and thus suppressing TGFBRs degradation, leading to Smads signaling activation. Subsequently, TFPI2-induced activation of TGF-β/Smad signaling promotes EndMT and renal fibrosis. EndMT, endothelial–mesenchymal transition; SMURF2, SMAD ubiquitination regulatory factor-2; TFP12, tissue factor pathway inhibitor 2; TGFBR, TGF-β receptor.

Text mining of the figure suggests these Homo sapiens genes: SMURF2, SMAD7, TGFBR1, TGFBR2, SMAD4, SMAD3, SMAD2
Text mining of the figure suggests these Mus musculus genes: Smurf2, Smad7, Tgfbr1, Tgfbr2, Smad4, Smad3, Smad2
